Pathway figure: Normal and Premature Adrenarche
Paper: Normal and Premature Adrenarche. Robert L Rosenfield. Endocr Rev. 2021 Dec;42(6):783-814. PMC8599200, F6
Possible Homo sapiens genes, matched automatically to the figure's text: POR, AKR1C2, AKR1C1, AKR1C3, AKR1C4

Caption: Disposition pathways of steroid metabolism and the alternative pathway to DHT. Hepatic 5α-reduction, predominantly by the type 1 isoform, is a first step on the path towards excretion of Δ 4-3-ketosteroids as glucuronides and sulfates. The endocrine biosynthetic pathway from progesterone through testosterone () is shown on the gray background to the left. The disposition pathways culminate in the formation of androsterone (and etiocholanolone via a parallel 5ß-reduced pathway) as water-soluble conjugates. Key fetal tissues express versions of this pathway that permit genital tissue to form DHT from androsterone, rather than testosterone; this constitutes the “backdoor” pathway to DHT. 17-Hydroxyallopregnanolone conversion to androsterone does not require CYB5, and both reductive and oxidative 3αHSD activities of AKR1C2/4 and 17ßHSD6 (retinol dehydrogenase/3α-hydroxysteroid epimerase) are required for this pathway.Based on Miller and Auchus (), Flück et al (), and Janner et al ().
